Ortholog: vesicle-associated membrane protein 8
KEGG ortholog K08512
Symbol: VAMP8

Pathways:
  SNARE interactions in vesicular transport (map04130)
  Autophagy - animal (map04140)
  Lysosome (map04142)
  Platelet activation (map04611)

Functional classification:
  KEGG Orthology (KO) > Brite Hierarchies > Protein families: genetic information processing > Membrane trafficking
  Membrane trafficking > SNARE > VAMP, Ykt6, Sec22 (R) > VAMP

Genes in model organisms:
  Homo sapiens (human): VAMP8
  Mus musculus (house mouse): Vamp8
  Caenorhabditis elegans (nematode): vamp-8, vamp-7
  Rattus norvegicus (rat): Vamp8
  Danio rerio (zebrafish): vamp8, si:ch73-234b20.5

References:
  Wang CC et al. VAMP8/endobrevin as a general vesicular SNARE for regulated exocytosis of the exocrine system. Mol Biol Cell 18:1056-63 (2007) doi:10.1091/mbc.E06-10-0974
  Polgar J et al. Vesicle-associated membrane protein 3 (VAMP-3) and VAMP-8 are present in human platelets and are required for granule secretion. Blood 100:1081-3 (2002) doi:10.1182/blood.V100.3.1081
